Ortholog: T3SS secreted effector NleF
KEGG ortholog K23658
Symbol: nleF

## Pathways
  Pathogenic Escherichia coli infection (map05130)

## Networks
  Pathogenic Escherichia coli (nt06180)
  NLR signaling (nt06521)
  Apoptosis (nt06524)
  Escherichia NleF to non-canonical inflammasome signaling pathway (N00935)
  Escherichia NleF to extrinsic apoptotic pathway (N00937)
  Escherichia NleF to COPI vesicle formation (N01294)

## References
  Blasche S et al. The E. coli effector protein NleF is a caspase inhibitor. PLoS One 8:e58937 (2013) doi:10.1371/journal.pone.0058937
